EC 4.2.2.19: chondroitin B lyase (BRENDA)
Reaction: Eliminative cleavage of dermatan sulfate containing (1->4)-beta-D-hexosaminyl and (1->3)-beta-D-glucurosonyl or (1->3)-alpha-L-iduronosyl linkages to disaccharides containing 4-deoxy-beta-D-gluc-4-enuronosyl groups to yield a 4,5-unsaturated dermatan-sulfate disaccharide (DeltaUA-GalNAc-4S).
Class: Lyases > Carbon-oxygen lyases > Acting on polysaccharides
Synonyms: ChnB, ChonB, chondroitin B lyase, chondroitinase B, lyase, chondroitin B
MetaCyc pathways: dermatan sulfate degradation I (bacterial)
BRENDA pathways: sulfated glycosaminoglycan metabolism

Protein:
- Pedobacter heparinus, Homo sapiens [Ototani 1979, Denholm 2001, Makovitzky 2006, Oguma 2007, Nakamura 2006]
- i.e. Cytophaga heparinia; Pedobacter heparinus [Gu 1995]
- cslB (Q46079); Pedobacter heparinus, Pedobacter heparinus DSM 2366 [Li 1999, Pojasek 2001, Pojasek 2002, Suzuki 2002, Huang 1999, Volpi 2008, Wu 2016]
- cslB (Q46079) (i.e. Cytophaga heparina, Sphingobacterium heparinum, or Pedobacter heparinus, gene cslB); Pedobacter heparinus [Tkalec 2000]
- cslB (Q46079) (i.e. Flavobacterium heparinum); Pedobacter heparinus [Michel 2004]

Reaction and mechanism:
- [dermatan sulfate]n = [dermatan sulfate]n-1 + 4-deoxy-beta-D-gluc-4-enuronosyl-1,3-GalNAc (acts on dermatan sulfate as sole substrate, active site structure involving Lys250, Arg271, His272, and Glu333, substrate binding mechanism involving Arg363 and Arg364); Pedobacter heparinus [Pojasek 2002]
- [dermatan sulfate]n = [dermatan sulfate]n-1 + 4-deoxy-beta-D-gluc-4-enuronosyl-1,3-GalNAc (acts on dermatan sulfate as sole substrate, catalytic mechanism, Glu333 is involved, substrate binding mechanism involving Arg318 and Arg364 interacting with the sulfate group); Pedobacter heparinus [Huang 1999]
- [dermatan sulfate]n = [dermatan sulfate]n-1 + 4-deoxy-beta-D-gluc-4-enuronosyl-1,3-GalNAc (acts on dermatan sulfate as sole substrate, enzyme cleaves the beta(1,4)-linkage of dermatan sulfate in a random manner, yielding 4,5-unsaturated dermatan sulfate disaccharides, calcium-dependent catalytic mechanism, active site structure); Pedobacter heparinus [Michel 2004]

Natural substrates and products:
- enzyme inhibits endothelial and melanoma proliferation and invasion, but to a lesser extent than chondroitin AC lyase, EC 4.2.2.5, enzyme has no effect on gelatinase excretion by melanoma cells, enzyme does not activate caspase-3 activity and apoptosis in melanoma and endothelial cells; Homo sapiens [Denholm 2001]
- dermatan sulfate -> ? (substrate is involved in activities related to metastasis); Homo sapiens [Denholm 2001]

Substrates and products:
- digestion of amyloid fibrils with chondroitinase B causes a decrease in orthochromasy and anisotropy in comparison with untreated sections; Pedobacter heparinus [Makovitzky 2006]
- rat bone marrow derived osteoblastic cells are cultured on either a machined titanium disk or an acid-etched titanium disk. At day 21 of culture chondroitinase B is added. For both the machined and acid-etched surface cultures, administration of the enzyme reduces the interfacial strength by 2530% compared with the untreated control cultures; Pedobacter heparinus [Nakamura 2006]
- dermatan sulfate -> ?; Pedobacter heparinus, Homo sapiens [Tkalec 2000, Pojasek 2001, Ototani 1979, Denholm 2001, Pojasek 2002, Suzuki 2002]
- dermatan sulfate -> ? (analysis of interactions between enzyme and substrate); Pedobacter heparinus [Pojasek 2002]
- dermatan sulfate -> ? (dermatan sulfate purified from marine clam Scapharca inaequivalvis); Pedobacter heparinus [Volpi 2008]
- dermatan sulfate -> ? (strictly specific for); Pedobacter heparinus [Michel 2004]
- dermatan sulfate -> oligosaccharides; Pedobacter heparinus, Pedobacter heparinus DSM 2366 [Wu 2016]
- dermatan sulfate -> unsaturated dermatan sulfate disaccharide (product: structures); Pedobacter heparinus [Huang 1999]
- dermatan sulfate -> unsaturated dermatan sulfate oligosaccharide; Pedobacter heparinus [Gu 1995, Li 1999]

Metals and ions:
- no bound Ca2+; Pedobacter heparinus [Pojasek 2002]
- Ca2+ (dependent on, required for catalysis, activates, protein-Ca2+-oligosaccharide complex); Pedobacter heparinus [Michel 2004]

Activators (+):
- chondroitin sulfate A (induces enzyme expression in cells); Pedobacter heparinus [Tkalec 2000]

Inhibitors (-):
- degree of inhibition by fatty acids depends on the chain length and the number of unsaturated bonds as well as the stereochemistry, overview; Pedobacter heparinus [Suzuki 2002]
- (13Z)-docos-13-enoic acid (strong inhibition); Pedobacter heparinus [Suzuki 2002]
- arachidic acid; Pedobacter heparinus [Suzuki 2002]
- behenic acid; Pedobacter heparinus [Suzuki 2002]
- capric acid; Pedobacter heparinus [Suzuki 2002]
- EGTA (complete inhibition); Pedobacter heparinus [Michel 2004]
- eicosadienoic acid; Pedobacter heparinus [Suzuki 2002]
- eicosanoic acid (strong inhibition); Pedobacter heparinus [Suzuki 2002]
- eicosapentaenoic acid; Pedobacter heparinus [Suzuki 2002]
- eicosatetraenoic acid; Pedobacter heparinus [Suzuki 2002]
- eicosatrienoic acid (nonconmpetitive); Pedobacter heparinus [Suzuki 2002]
- elaidic acid (strong inhibition); Pedobacter heparinus [Suzuki 2002]
- glucose (represses enzyme induction in cells by chondroitin sulfate A); Pedobacter heparinus [Tkalec 2000]
- lauric acid; Pedobacter heparinus [Suzuki 2002]
- linoleic acid (strong inhibition); Pedobacter heparinus [Suzuki 2002]
- linolenic acid (strong inhibition); Pedobacter heparinus [Suzuki 2002]
- methyl (9Z)-octadecenoate; Pedobacter heparinus [Suzuki 2002]
- myristic acid; Pedobacter heparinus [Suzuki 2002]
- myristoleic acid; Pedobacter heparinus [Suzuki 2002]
- nervonic acid (strong inhibition); Pedobacter heparinus [Suzuki 2002]
- oleic acid (strong inhibition); Pedobacter heparinus [Suzuki 2002]
- palmitic acid; Pedobacter heparinus [Suzuki 2002]
- palmitoleic acid; Pedobacter heparinus [Suzuki 2002]
- petroselinic acid (strong inhibition); Pedobacter heparinus [Suzuki 2002]
- ricinoleic acid; Pedobacter heparinus [Suzuki 2002]
- stearic acid; Pedobacter heparinus [Suzuki 2002]
- vaccenic acid (strong inhibition); Pedobacter heparinus [Suzuki 2002]

Ki:
- 0.037 mM for eicosatrienoic acid (pH 8.0, 37°C); Pedobacter heparinus [Suzuki 2002]

KM:
- kinetics; Pedobacter heparinus [Gu 1995]
- kinetics of wild-type and mutant enzymes; Pedobacter heparinus [Pojasek 2002]
- 0.0012 mM for dermatan sulfate (recombinant wild-type enzyme, pH 8.0, 30°C, in presence of 5 mM Ca2+); Pedobacter heparinus [Michel 2004]
- 0.0027 mM for dermatan sulfate (mutant H272A, pH 8.0, 30°C); Pedobacter heparinus [Pojasek 2002]
- 0.0028 mM for dermatan sulfate (mutant E333A, pH 8.0, 30°C); Pedobacter heparinus [Pojasek 2002]
- 0.0028-0.0046 mM for dermatan sulfate (recombinant enzyme, pH 8.0, 30°C, dependent on expression system); Pedobacter heparinus [Pojasek 2001]
- 0.0043 mM for dermatan sulfate (recombinant wild-type enzyme, pH 8.0, 30°C, in presence of 0.01 mM Ca2+); Pedobacter heparinus [Michel 2004]
- 0.0046 mM for dermatan sulfate (mutant R363A, pH 8.0, 30°C); Pedobacter heparinus [Pojasek 2002]
- 0.0046 mM for dermatan sulfate (wild-type enzyme, pH 8.0, 30°C); Pedobacter heparinus [Pojasek 2002]
- 0.0163 mM for dermatan sulfate (pH 8.0, 37°C); Pedobacter heparinus [Suzuki 2002]

kcat:
- 190 s-1 for dermatan sulfate (wild-type enzyme, pH 8.0, 30°C); Pedobacter heparinus [Pojasek 2002]
- 210 s-1 for dermatan sulfate (recombinant wild-type enzyme, pH 8.0, 30°C, in presence of 0.01 mM Ca2+); Pedobacter heparinus [Michel 2004]
- 29 s-1 for dermatan sulfate (mutant H272A, pH 8.0, 30°C); Pedobacter heparinus [Pojasek 2002]
- 4.6 s-1 for dermatan sulfate (mutant E333A, pH 8.0, 30°C); Pedobacter heparinus [Pojasek 2002]
- 404 s-1 for dermatan sulfate (mutant R363A, pH 8.0, 30°C); Pedobacter heparinus [Pojasek 2002]
- 410 s-1 for dermatan sulfate (recombinant wild-type enzyme, pH 8.0, 30°C, in presence of 5 mM Ca2+); Pedobacter heparinus [Michel 2004]
- 87-190 s-1 for dermatan sulfate (recombinant enzyme, pH 8.0, 30°C, dependent on expression system); Pedobacter heparinus [Pojasek 2001]

Specific activity:
- analytical method for the determination of disaccharides derived from keratan, heparan, and dermatan sulfates in human serum and plasma by high-performance liquid chromatography/turbo ionspray ionization tandem mass spectrometry; Pedobacter heparinus [Oguma 2007]
- specific activity of 100-300 units/mg; Pedobacter heparinus [Volpi 2008]
- 80.8 µmol/min/mg (purified recombinant enzyme); Pedobacter heparinus [Pojasek 2001]

Localisation:
- periplasm; Pedobacter heparinus [Huang 1999]

Source tissue:
- endothelial cell; Homo sapiens [Denholm 2001]
- SK-MEL cell (melanoma cell line); Homo sapiens [Denholm 2001]

Post-translational modification:
- glycoprotein (a heptasaccharide glycosylation site attached to Ser234); Pedobacter heparinus [Huang 1999]

Variants:
- E243A (site-directed mutagenesis, Ca2+-binding residue, about 3.6fold reduced activity compared to the wild-type enzyme); Pedobacter heparinus [Michel 2004]
- E243A/E245A (site-directed mutagenesis, Ca2+-binding residue, about 4fold reduced activity compared to the wild-type enzyme); Pedobacter heparinus [Michel 2004]
- E245A (site-directed mutagenesis, Ca2+-binding residue, about 6fold reduced activity compared to the wild-type enzyme); Pedobacter heparinus [Michel 2004]
- E333A (PCR site-directed mutagenesis, E333 is a key residue in catalysis, reduced activity); Pedobacter heparinus [Pojasek 2002]
- H272A (PCR site-directed mutagenesis, H272 is a key residue in catalysis, reduced activity); Pedobacter heparinus [Pojasek 2002]
- K250A (PCR site-directed mutagenesis, inactive mutant); Pedobacter heparinus [Pojasek 2002]
- N213Q (site-directed mutagenesis, Ca2+-binding residue, about 6fold reduced activity compared to the wild-type enzyme); Pedobacter heparinus [Michel 2004]
- R271A (PCR site-directed mutagenesis, R271 is a key residue in catalysis); Pedobacter heparinus [Pojasek 2002]
- R271E (site-directed mutagenesis, active site mutant, catalytically inactive); Pedobacter heparinus [Michel 2004]
- R271K (site-directed mutagenesis, active site mutant, about 10fold reduced activity compared to the wild-type enzyme); Pedobacter heparinus [Michel 2004]
- R363A (PCR site-directed mutagenesis, R363 is a key residue in catalysis, 2fold increased activity); Pedobacter heparinus [Pojasek 2002]
- R364A (PCR site-directed mutagenesis, highly reduced activity, altered product profil, residue is involved in determination of substrate specificity); Pedobacter heparinus [Pojasek 2002]

Subunits:
- structural analysis; Pedobacter heparinus [Pojasek 2002]
- x * 55000, SDS-PAGE, recombinant and native enzyme; Pedobacter heparinus [Tkalec 2000]
- x * 55200, SDS-PAGE; Pedobacter heparinus [Gu 1995]

Molecular weight:
- 54070 Da (mass spectrometry); Pedobacter heparinus [Pojasek 2001]
- 55000 Da (x * 55000, SDS-PAGE, recombinant and native enzyme); Pedobacter heparinus [Tkalec 2000]
- 55200 Da (x * 55200, SDS-PAGE); Pedobacter heparinus [Gu 1995]

pH optimum:
- 6.8-8 (broad optimum); Pedobacter heparinus [Huang 1999]
- 8 (assay at); Pedobacter heparinus [Pojasek 2001, Pojasek 2002, Michel 2004]
- 8 (assay at, Tris-HCl); Pedobacter heparinus [Suzuki 2002]

Temperature optimum:
- 30 °C (assay at); Pedobacter heparinus [Pojasek 2001, Pojasek 2002, Michel 2004, Suzuki 2002]

pI:
- 9 (isoelectric focusing); Pedobacter heparinus [Gu 1995]

Thermal stability:
- 37 °C (recombinant and native enzyme are completely stable); Pedobacter heparinus [Tkalec 2000]

Stability:
- protease inhibitors like aprotinin, leupeptin or E64 are required for stability of the enzyme during storage at 277 K; Pedobacter heparinus [Li 1999]

Crystal structure:
- 6-8 mg/ml purified recombinant enzyme, residues 25-506, in 20 mM Tris-HCl, pH 8.0, 1 mM sodium phosphate, pH 7.0, 3 mM NaCl, 0.5 mM phenylmethylsulfonyl fluoride, 0.001 mg/ml aprotinin, 0.001 mg/ml leupeptin, 0.001 mg/ml E64, hanging drop vapour diffusion method, 292 K, mixed with a double volume of reservoir solution containing 19% w/v PEG 8000, 100 mM bicine buffer, pH 9.0, or 100 mM Tris-HCl, pH 8.8, 0.15 M ammonium acetate, 15% v/v 2-methyl-2,4-pentanediol, drops are suspended over 1 ml of resevroir solution, crystals appear overnight, seeds are introduced into drops conisting of 0.002 ml protein solution, 6.1 mg/ml protein, and 0.004 ml reservoir solution containing 16.5% w/v PEG 8000, 0.1 M Tris-HCl, pH 8.8, 15% v/v 2-methyl-2,4-pentanediol, 0.25 M ammonium acetate, 292 K, 2-3 weeks, X-ray diffraction structure determination and analysis at 2.20-2.28 A resolution; Pedobacter heparinus [Li 1999]
- purified recombinant enzyme, residues 25-506 corresponding to the full size mature enzyme, labeling and complexing of enzyme in crystals via soaking in cryoprotectant solution containing the heavy atom or disaccharide product in 22.5% w/v PEG 8000, 0.1 M Tris-HCl, pH 8.7, 15% v/v 2-methyl-2,4-pentanediol, and 0.25 M ammonium acetate, equilibration over 1 ml reservoir solution, complexed with disaccharide product, X-ray diffraction structure determination and analysis at 1.7 A resolution, structure modeling of the right-handed parallel beta-helix protein; Pedobacter heparinus [Huang 1999]
- purified recombinant wild-type enzyme complexed with dermatan sulfate pentasaccharide and hexasaccharide, or chondroitin-4-sulfate tetrasacharide, X-ray diffraction structure determination and analysis at 1.7-1.8 A resolution, modeling of substrate binding in the active site groove; Pedobacter heparinus [Michel 2004]

Cloning:
- expression in Escherichia coli as N-terminally His-tagged enzyme, 2 different expression systems; Pedobacter heparinus [Pojasek 2001]
- gene cslB, expression in Escherichia coli without the N-terminal signal sequence, different expression plasmids constructed, expression in soluble and insoluble form; Pedobacter heparinus [Tkalec 2000]
- overexpression of enzyme, residues 25-506, in Flavobacterium heparinum cells; Pedobacter heparinus [Li 1999]

Purification:
- purification based on affinity chromatography; Pedobacter heparinus [Ototani 1979]
- recombinant enzyme comprising residues 25-506 overexpressed in Flavobacterium heparinum cells, to homogeneity; Pedobacter heparinus [Li 1999]
- recombinant His-tagged enzyme from Escherichia coli, His-tag is removed, purified to homogeneity, 69fold; Pedobacter heparinus [Pojasek 2001]
- to homogeneity; Pedobacter heparinus [Gu 1995]

Application:
- analysis (method for quantitative detection of dermatan sulfate in heparin. Selective detection of deramtan sulfate in heparin is possible based on the increased value of UV absorption at 232 nm resulting from exhaustive depolymerization of dermatan sulfate. The first method facilitates analysis in heparin with dermatan sulfate concentrations greater than 0.1 mg/ml at 232 nm, with good linearity, precision and recovery. The second method allows sensitive and accurate detection of dermatan sulfate at concentrations below 0.1 mg/ml, with good linearity, precision and recovery. The linear range of dermatan sulfate detection is between 0.01 and 0.5 mg/ml); Pedobacter heparinus [Wu 2016]

Names used:
- ChnB; Pedobacter heparinus [Tkalec 2000]
- ChonB; Pedobacter heparinus [Michel 2004, Wu 2016]
- chondroitin B lyase; Pedobacter heparinus [Volpi 2008]
- chondroitinase B; Pedobacter heparinus, Homo sapiens [Gu 1995, Li 1999, Tkalec 2000, Pojasek 2001, Ototani 1979, Denholm 2001, Pojasek 2002, Michel 2004, Huang 1999, Nakamura 2006]
- CslB; Pedobacter heparinus [Wu 2016]
- lyase, chondroitin B; Pedobacter heparinus [Pojasek 2002]

References:
[Gu 1995] Gu, K.; Linhardt, R.L.; Laliberte, M.; Gu, K.; Zimmermann, J. Purification, characterization and specificity of chondroitin lyases and glycuronidase from Flavobacterium heparinum (1995), Biochem. J., 312, 569-577.
[Li 1999] Li, Y.; Matte, A.; Su, H.; Cygler, M. Crystallization and preliminary X-ray analysis of chondroitinase B from Flavobacterium heparinum (1999), Acta Crystallogr. Sect. D, 55, 1055-1057.
[Tkalec 2000] Tkalec, A.L.; Fink, D.; Blain, F.; Zhang-Sun, G.; Laliberte, M.; Bennett, D.C.; Gu, K.; Zimmermann, J.J.F.; Su, H. Isolation and expression in Escherichia coli of cslA and cslB, genes coding for the chondroitin sulfate-degrading enzymes chondroitinase AC and chondroitinase B, respectively, from Flavobacterium heparinum (2000), Appl. Environ. Microbiol., 66, 29-35.
[Pojasek 2001] Pojasek, K.; Shriver, Z.; Kiley, P.; Venkataraman, G.; Sasisekharan, R. Recombinant expression, purification, and kinetic characterization of chondroitinase AC and chondroitinase B from Flavobacterium heparinum (2001), Biochem. Biophys. Res. Commun., 286, 343-351.
[Ototani 1979] Ototani, N.; Yosizawa, Z. Purification of chondroitinase B and chondroitinase C using glycosaminoglycan-bound AH-Sepharose 4B (1979), Carbohydr. Res., 70, 295-306.
[Denholm 2001] Denholm, E.M.; Lin, Y.Q.; Silver, P.J. Anti-tumor activities of chondroitinase AC and chondroitinase B: inhibition of angiogenesis, proliferation and invasion (2001), Eur. J. Pharmacol., 416, 213-221.
[Pojasek 2002] Pojasek, K.; Raman, R.; Kiley, P.; Venkataraman, G.; Sasisekharan, R. Biochemical characterization of the chondroitinase B active site (2002), J. Biol. Chem., 277, 31179-31186.
[Michel 2004] Michel, G.; Pojasek, K.; Li, Y.; Sulea, T.; Linhardt, R.J.; Raman, R.; Prabhakar, V.; Sasisekharan, R.; Cygler, M. The structure of chondroitin B lyase complexed with glycosaminoglycan oligosaccharides unravels a calcium-dependent catalytic machinery (2004), J. Biol. Chem., 279, 32882-32896.
[Suzuki 2002] Suzuki, K.; Terasaki, Y.; Uyeda, M. Inhibition of hyaluronidases and chondroitinases by fatty acids (2002), J. Enzyme Inhib. Med. Chem., 17, 183-186.
[Huang 1999] Huang, W.; Matte, A.; Li, Y.; Kim, Y.S.; Linhardt, R.J.; Su, H.; Cygler, M. Crystal structure of chondroitinase B from Flavobacterium heparinum and its complex with a disaccharide product at 1.7 A resolution (1999), J. Mol. Biol., 294, 1257-1269.
[Makovitzky 2006] Makovitzky, J.; Richter, S.; Appel, T.R. Topooptical investigations and enzymatic digestions on tissue-isolated amyloid fibrils (2006), Acta Histochem., 108, 193-196.
[Oguma 2007] Oguma, T.; Tomatsu, S.; Montano, A.M.; Okazaki, O. Analytical method for the determination of disaccharides derived from keratan, heparan, and dermatan sulfates in human serum and plasma by high-performance liquid chromatography/turbo ionspray ionization tandem mass spectrometry (2007), Anal. Biochem., 368, 79-86.
[Nakamura 2006] Nakamura, H.; Shim, J.; Butz, F.; Aita, H.; Gupta, V.; Ogawa, T. Glycosaminoglycan degradation reduces mineralized tissue-titanium interfacial strength (2006), J. Biomed. Mater. Res. A, 77, 478-486.
[Volpi 2008] Volpi, N.; Maccari, F. Structural characterization and antithrombin activity of dermatan sulfate purified from marine clam Scapharca inaequivalvis (2008), Glycobiology, 19, 356-367.
[Wu 2016] Wu, J.; Ji, Y.; Su, N.; Li, Y.; Liu, X.; Mei, X.; Zhou, Q.; Zhang, C.; Xing, X.H. Establishment of chondroitin B lyase-based analytical methods for sensitive and quantitative detection of dermatan sulfate in heparin (2016), Carbohydr. Polym., 144, 338-345 .